beta-D-mannosyl-(C55 omega-saturated dolichyl phosphate) (cpd35774) in ModelSEED biochemistry

formula C61H104O9P, charge -1, mass 1012.461; SMILES C/C(=C/CC/C(C)=C\CC/C(C)=C\CC/C(C)=C\CCC(C)CCOP(=O)([O-])O[C@@H]1O[C@H](CO)[C@@H](O)[C@H](O)[C@@H]1O)CC/C=C(/C)CC/C=C(/C)CC/C=C(/C)CC/C=C(\C)CC/C=C(\C)CCCC(C)C; InChIKey MBYVKTIIZNUHKN-NIVAAIEQSA-M

MetaCyc CPD-17894

Formed in:
- GDP-mannose + omega-saturated C55 dolichol phosphate <=> GDP + beta-D-mannosyl-(C55 omega-saturated dolichyl phosphate) (rxn43915, EC 2.4.1.83)
- beta-D-mannosyl-(C55 omega-saturated dolichyl phosphate) [inside] <=> beta-D-mannosyl-(C55 omega-saturated dolichyl phosphate) [outside] (rxn47349)
Consumed in:
- beta-D-mannosyl-(C55 omega-saturated dolichyl phosphate) + N-tetrasaccharide-protein-H-volcanii <=> H+ + omega-saturated C55 dolichol phosphate + N-pentasaccharide-protein-H-volcanii (rxn45814)